MNXR166263: ribonucleoside-diphosphate reductase

Reaction: [thioredoxin]-dithiol (MNXM1090213) + a ribonucleoside 5'-diphosphate (MNXM735700) = [thioredoxin]-disulfide (MNXM1090214) + a 2'-deoxyribonucleoside 5'-diphosphate (MNXM732586) + H2O (WATER)
Not balanced or not checked.
Compounds:
- [thioredoxin]-dithiol (MNXM1090213; rheaG:10698)
- a ribonucleoside 5'-diphosphate (MNXM735700; chebi:57930), C5H8O10P2*, charge -3, SMILES [*][C@@H]1O[C@H](COP(=O)([O-])OP(=O)([O-])[O-])[C@@H](O)[C@H]1O
- [thioredoxin]-disulfide (MNXM1090214; rheaG:10700)
- a 2'-deoxyribonucleoside 5'-diphosphate (MNXM732586; chebi:73316), C5H8O9P2*, charge -3, SMILES [*][C@H]1C[C@H](O)[C@@H](COP(=O)([O-])OP(=O)([O-])[O-])O1
- H2O (WATER; mnx:WATER), H2O, charge 0, SMILES [H]O[H]
EC numbers: 1.17.4.1 (ribonucleoside-diphosphate reductase)

The same reaction in each source database:
- Rhea 23252: a 2'-deoxyribonucleoside 5'-diphosphate + [thioredoxin]-disulfide + H2O = a ribonucleoside 5'-diphosphate + [thioredoxin]-dithiol
